AKR1 (SGD:S000002672)
Organism: Saccharomyces cerevisiae S288C
Type: Gene Ontology causal activity model

Annotated activities:
- AKR1 has G-protein beta/gamma-subunit complex binding; input STE4 [physical interaction: PMID 8649369]
- AKR1 has G-protein beta/gamma-subunit complex binding; input STE18 [physical interaction: PMID 8649369]
- AKR1 acts in negative regulation of pheromone response MAPK cascade [genetic interaction: PMID 8524293]
- AKR1 acts in protein palmitoylation [mutant phenotype: PMID 16751107]
- AKR1 acts in protein targeting to membrane (input LCB4) [mutant phenotype: PMID 16227572]
- AKR1 acts in regulation of endocytosis [mutant phenotype: PMID 10866691]
- AKR1 has palmitoyltransferase activity [direct assay: PMID 12370247]
- AKR1 has zinc ion binding [automatically integrated combinatorial: PMID 30358795]
Other statements:
- AKR1 (located in Golgi apparatus) [direct assay: PMID 16647879]